A KEGG ortholog group

## Reactions catalysed
- 2,3-Dehydroacyl-CoA + 1-Acylglycerol <=> CoA + 1,2-Diacyl-sn-glycerol (R03756)
- Acyl-CoA + 1-Acylglycerol <=> CoA + 1,2-Diacyl-sn-glycerol (R03755)

## Pathways
- Glycerolipid metabolism (map00561)

## Functional classification
- Enzymes > 2. Transferases > 2.3  Acyltransferases > 2.3.1  Transferring groups other than aminoacyl groups > 2.3.1.20  diacylglycerol O-acyltransferase
- Enzymes > 2. Transferases > 2.3  Acyltransferases > 2.3.1  Transferring groups other than aminoacyl groups > 2.3.1.22  2-acylglycerol O-acyltransferase

Name of this ortholog: DGAT1/2-independent enzyme synthesizing storage lipids
KEGG ortholog K29025
Symbol: TMEM68, DIESL
EC: 2.3.1.-, 2.3.1.20, 2.3.1.22

## Genes in model organisms
- Homo sapiens (human): TMEM68
- Mus musculus (house mouse): Tmem68
- Drosophila melanogaster (fruit fly): CG34348
- Caenorhabditis elegans (nematode): Y38C1AA.1
- Rattus norvegicus (rat): Tmem68
- Danio rerio (zebrafish): tmem68

## Cross-references
- GO: 0046027 0004144 0003846
- TC: 9.B.446.1

## References
- Wang Y et al. Transmembrane Protein 68 Functions as an MGAT and DGAT Enzyme for Triacylglycerol Biosynthesis. Int J Mol Sci 24:ijms24032012 (2023) doi:10.3390/ijms24032012
- McLelland GL et al. Identification of an alternative triglyceride biosynthesis pathway. Nature 621:171-178 (2023) doi:10.1038/s41586-023-06497-4
